Lesiczka2024 - Genome-scale metabolic model of Rickettsia helvetica (BioModels MODEL2404170002): Riboflavin metabolism
Organism: Rickettsia helvetica
4 reactions.
The model assigns no subsystems; reactions are grouped by the KEGG pathway of their KEGG reaction, so a group may be only a fragment of its pathway.

reaction | equation | compartment | EC | gene rule | PMID
Acid phosphatase (FMN) | FMN C17H19N4O9P + H2O → Phosphate + Riboflavin C17H20N4O6 | cytosol | 3.1.3.102, 3.1.3.2 | - | -
Riboflavin kinase | ATP + Riboflavin C17H20N4O6 → ADP + FMN C17H19N4O9P + H+ | cytosol | 2.7.1.26 | - | -
FMN adenylyltransferase | ATP + FMN C17H19N4O9P + H+ → FAD + Diphosphate | cytosol | 2.7.7.2 | - | -
FMN reductase | FMN C17H19N4O9P + H+ + NADPH → Reduced FMN + NADP+ | cytosol | 1.5.1.-, 1.5.1.38, 1.5.1.39 | - | -